Reaction: NADH + FMNH2 + dibenzothiophene 5,5-dioxide + 2 H(+) + O2 = FMN + 2'-hydroxybiphenyl-2-sulfinate + NAD(+) + H2O
Mass and charge balanced.

The same reaction in each source database:
- KEGG: Dibenzothiophene-5,5-dioxide + Reduced FMN + Oxygen + NADH <=> 2'-Hydroxybiphenyl-2-sulfinate + FMN + H2O + NAD+ + H+

Names: dibenzothiophene-5,5-dioxide,FMNH2:oxygen oxidoreductase; dibenzothiophene sulfone monooxygenase
EC numbers: 1.14.14.22 (dibenzothiophene sulfone monooxygenase)
Source identifiers: KEGG R11164
MetaNetX MNXR192300
